Relations between molecules in a Homo sapiens pathway from PathBank.
Pathway Commons derived these pairs by rule from the database's reactions. Any PMIDs belong to those reactions, and may not test the pair.

ACOX2 catalyses a step that precedes the step catalysed by HSD17B4 [PMID 8387517, 8902629, 8943006, 9089413, 9271077, 10709654 and 3 more].
AKR1C4 catalyses a step that precedes the step catalysed by CYP27A1.
AKR1D1 catalyses a step that precedes the step catalysed by AKR1C4 [PMID 7508385, 11158055, 12543708, 12604236, 18624455]; CYP8B1.
BAAT catalyses a step that precedes the step catalysed by SLC27A5 [PMID 2037576, 8034703, 9153233, 10092594, 10479480, 10578051 and 18 more].
CYP27A1 catalyses a step that precedes the step catalysed by CYP7B1 [PMID 8443234, 8496670, 9215552, 9660774, 10588945, 11408283 and 8 more]; SLC27A5.
CYP46A1 catalyses a step that precedes the step catalysed by CYP39A1 [PMID 10377398, 10748047, 11969205, 14640697].
CYP7A1 catalyses a step that precedes the step catalysed by HSD3B7 [PMID 2384150, 9802883, 10588945, 11067870, 12093894, 12543708 and 2 more].
CYP7B1 catalyses a step that precedes the step catalysed by CYP27A1, CYP7A1; HSD3B7 [PMID 2384150, 9802883, 10588945, 11067870, 12093894, 12543708 and 1 more].
CYP8B1 catalyses a step that precedes the step catalysed by AKR1D1 [PMID 1400444, 7508385, 10051404, 12543708].
HSD17B4 catalyses a step that precedes the step catalysed by ACOX2 [PMID 7775433, 10407780, 11181649]; SCP2 [PMID 1679347, 1703300, 7487879, 8188243, 8656081, 8902629 and 12 more].
HSD3B7 catalyses a step that precedes the step catalysed by CYP8B1 [PMID 1400444, 10051404, 11067870, 12679481].
LIPA catalyses a step that precedes the step catalysed by CYP46A1, CYP7A1, CYP7B1.
CE(22:2(13Z,16Z)) is consumed under control of LIPA.
Coenzyme A is consumed under control of SCP2, SLC27A5.
acceptor is consumed under control of ACOX2 [PMID 8387517].
glycine is consumed under control of BAAT [PMID 11980911].
3alpha,7alpha-dihydroxy-5beta-cholestan-26-oyl-CoA is consumed under control of ACOX2 [PMID 8387517, 8943006].
choloyl-CoA is consumed under control of BAAT, SLC27A5.
taurine is consumed under control of BAAT [PMID 10884298, 11980911].
cholesterol is consumed under control of CH25H [PMID 9852097]; CYP46A1 [PMID 10377398, 11969205, 14640697, 19286353]; CYP7A1 [PMID 1175606, 2384150, 7925343, 11013305, 12093894, 12543708 and 3 more]; CYP7B1 [PMID 2384150, 12093894, 12543708].
Each of cholic acid, diphosphate(4-) is consumed under control of SLC27A5.
Each of 3alpha,7alpha,12alpha-trihydroxy-5beta-cholestan-26-al, 3alpha,7alpha-dihydroxy-5beta-cholestan-26-al, 5beta-cholestane-3alpha,7alpha,26-triol is consumed under control of CYP27A1 [PMID 1708392, 9660774].
5beta-cholestane-3alpha,7alpha,12alpha-triol is consumed under control of CYP27A1 [PMID 1708392, 2019602, 7915755, 8827518, 9660774, 16278884].
Each of 3alpha,7alpha-dihydroxy-5beta-cholestan-26-oic acid, 3alpha,7alpha,12alpha-trihydroxy-5beta-cholestan-26-oic acid is consumed under control of SLC27A5 [PMID 10479480, 10749848, 11980911].
5beta-cholestane-3alpha,7alpha,12alpha,26-tetrol is consumed under control of CYP27A1 [PMID 1708392, 9210654, 9660774].
hydrogen donor is consumed under control of CH25H [PMID 9852097].
Each of 7alpha-hydroxycholesterol, 7alpha,26-dihydroxycholesterol is consumed under control of HSD3B7 [PMID 11067870, 12679481].
7alpha-hydroxycholest-4-en-3-one is consumed under control of CYP8B1 [PMID 1400444, 10051404].
7alpha,12alpha-dihydroxy-5beta-cholestan-3-one is consumed under control of AKR1C4 [PMID 11158055, 12543708].
7alpha-hydroxy-5beta-cholestan-3-one is consumed under control of AKR1C4 [PMID 11158055, 12543708]; AKR1D1.
3alpha,7alpha,12alpha-trihydroxy-24-oxo-5beta-cholestan-26-oyl-CoA is consumed under control of ACOX2; SCP2 [PMID 1703300, 10706581, 12543708].
Each of 3alpha,7alpha-dihydroxy-5beta-cholest-24-enoyl-CoA, 3alpha,7alpha,24-trihydroxy-5beta-cholestan-26-oyl-CoA, 3alpha,7alpha,12alpha-trihydroxy-5beta-cholest-24-en-26-oyl-CoA is consumed under control of HSD17B4 [PMID 8902629, 16766224].
3alpha,7alpha,12alpha,24-tetrahydroxy-5beta-cholestan-26-oyl-CoA is consumed under control of HSD17B4.
5beta-cholestane-3alpha,7alpha-diol is consumed under control of CYP27A1 [PMID 1708392, 2019602, 9660774, 11454857].
7alpha,12alpha-dihydroxycholest-4-en-3-one is consumed under control of AKR1D1 [PMID 7508385, 12543708].
chenodeoxycholoyl-CoA is consumed under control of BAAT [PMID 10817395, 10944470, 11454857, 11673457, 11980911]; SLC27A5.
(24S)-24-hydroxycholesterol is consumed under control of CYP39A1 [PMID 10748047].
25-hydroxycholesterol is consumed under control of CYP7B1 [PMID 9802883, 10588945, 18252231, 18855023, 19439420, 21214876].
(25R)-cholest-5-ene-3beta,26-diol is consumed under control of CYP27A1, CYP7A1, CYP7B1.
3beta-hydroxycholest-5-en-26-oic acid is consumed under control of CYP7B1.
3beta,7alpha-Dihydroxy-5-cholestenoate is consumed under control of HSD3B7.
CE(22:2(13Z,16Z)) is used to produce cholesterol, hexadecanoic acid.
Coenzyme A is used to produce 3alpha,7alpha,12alpha-trihydroxy-24-oxo-5beta-cholestan-26-oyl-CoA, 3alpha,7alpha-dihydroxy-5beta-cholestan-26-oyl-CoA, choloyl-CoA, propionyl-CoA.
acceptor is used to produce 3alpha,7alpha,12alpha-trihydroxy-5beta-cholest-24-en-26-oyl-CoA, electron donor.
glycine is used to produce Coenzyme A, glycochenodeoxycholic acid; glycocholate [PMID 3741411, 6884990, 10884298, 12239217, 12543708, 15026425].
3alpha,7alpha-dihydroxy-5beta-cholestan-26-oyl-CoA is used to produce 3alpha,7alpha-dihydroxy-5beta-cholest-24-enoyl-CoA [PMID 8387517, 8943006].
choloyl-CoA is used to produce ATP, Coenzyme A, cholic acid, glycocholate, taurocholic acid.
taurine is used to produce Coenzyme A, taurochenodeoxycholic acid, taurocholic acid.
cholesterol is used to produce (25R)-cholest-5-ene-3beta,26-diol, hydrogen acceptor; 7alpha-hydroxycholesterol [PMID 2384150, 12093894, 12543708]; (24S)-24-hydroxycholesterol [PMID 10377398, 11969205, 14640697]; 25-hydroxycholesterol [PMID 9852097].
cholic acid is used to produce chenodeoxycholic acid.
3alpha,7alpha,12alpha-trihydroxy-5beta-cholestan-26-al is used to produce 3alpha,7alpha,12alpha-trihydroxy-5beta-cholestan-26-oic acid [PMID 1591235, 1708392, 5723340, 5914340, 9660774].
5beta-cholestane-3alpha,7alpha,12alpha-triol is used to produce 5beta-cholestane-3alpha,7alpha,12alpha,26-tetrol [PMID 271969, 1591235, 1708392, 2019602, 4026854, 7077149 and 1 more].
3alpha,7alpha-dihydroxy-5beta-cholestan-26-oic acid is used to produce 3alpha,7alpha-dihydroxy-5beta-cholestan-26-oyl-CoA [PMID 10479480, 10749848, 11980911].
5beta-cholestane-3alpha,7alpha,12alpha,26-tetrol is used to produce 3alpha,7alpha,12alpha-trihydroxy-5beta-cholestan-26-al [PMID 1708392, 9660774]; 5beta-cyprinol sulfate.
hydrogen donor is used to produce 25-hydroxycholesterol, hydrogen acceptor.
7alpha-hydroxycholesterol is used to produce 7alpha-hydroxycholest-4-en-3-one [PMID 11067870, 12679481].
7alpha-hydroxycholest-4-en-3-one is used to produce 7alpha,12alpha-dihydroxycholest-4-en-3-one [PMID 1400444, 10051404].
diphosphate(4-) is used to produce ATP, Coenzyme A, cholic acid.
Each of 3alpha,7alpha,12alpha-trihydroxy-5beta-cholestan-26-oic acid, 3alpha,7alpha,12alpha,24-tetrahydroxy-5beta-cholestan-26-oyl-CoA is used to produce 3alpha,7alpha,12alpha-trihydroxy-24-oxo-5beta-cholestan-26-oyl-CoA.
7alpha,26-dihydroxycholesterol is used to produce 7 α,26-Dihydroxy-4-cholesten-3-one.
7alpha,12alpha-dihydroxy-5beta-cholestan-3-one is used to produce 5beta-cholestane-3alpha,7alpha,12alpha-triol [PMID 1591235, 3459552, 11158055, 12543708].
7alpha-hydroxy-5beta-cholestan-3-one is used to produce 7alpha-hydroxycholest-4-en-3-one; 5beta-cholestane-3alpha,7alpha-diol [PMID 1554355, 1591235, 3459552, 11158055, 12543708].
3alpha,7alpha,12alpha-trihydroxy-24-oxo-5beta-cholestan-26-oyl-CoA is used to produce 3alpha,7alpha,12alpha-trihydroxy-5beta-cholest-24-en-26-oyl-CoA, choloyl-CoA, electron donor; propionyl-CoA [PMID 1703300, 10706581, 12543708].
3alpha,7alpha-dihydroxy-5beta-cholest-24-enoyl-CoA is used to produce 3alpha,7alpha,24-trihydroxy-5beta-cholestan-26-oyl-CoA [PMID 8902629, 11181649, 16766224].
3alpha,7alpha,24-trihydroxy-5beta-cholestan-26-oyl-CoA is used to produce chenodeoxycholoyl-CoA.
3alpha,7alpha-dihydroxy-5beta-cholestan-26-al is used to produce 3alpha,7alpha-dihydroxy-5beta-cholestan-26-oic acid [PMID 1708392, 8155713, 9538213, 9660774, 11182138].
3alpha,7alpha,12alpha-trihydroxy-5beta-cholest-24-en-26-oyl-CoA is used to produce 3alpha,7alpha,12alpha,24-tetrahydroxy-5beta-cholestan-26-oyl-CoA [PMID 11330072].
5beta-cholestane-3alpha,7alpha-diol is used to produce 5beta-cholestane-3alpha,7alpha,26-triol [PMID 1708392, 2019602, 9660774].
7alpha,12alpha-dihydroxycholest-4-en-3-one is used to produce 7alpha,12alpha-dihydroxy-5beta-cholestan-3-one [PMID 7508385, 12543708].
5beta-cholestane-3alpha,7alpha,26-triol is used to produce 3alpha,7alpha-dihydroxy-5beta-cholestan-26-al [PMID 1708392, 5487878, 6338006, 6379302, 9660774].
chenodeoxycholoyl-CoA is used to produce chenodeoxycholic acid, glycochenodeoxycholic acid, glycocholate, taurochenodeoxycholic acid.
(24S)-24-hydroxycholesterol is used to produce 24R-cholest-5-en-3beta,7-alpha,24-triol.
25-hydroxycholesterol is used to produce 7alpha,25-dihydroxycholesterol [PMID 10588945].
(25R)-cholest-5-ene-3beta,26-diol is used to produce 3beta-hydroxycholest-5-en-26-oic acid, 7alpha,26-dihydroxycholesterol.
3beta-hydroxycholest-5-en-26-oic acid is used to produce 3beta,7alpha-Dihydroxy-5-cholestenoate.
3beta,7alpha-Dihydroxy-5-cholestenoate is used to produce 7alpha-hydroxy-3-oxo-4-cholestenoic acid.
ACOX2 controls production of electron donor; 3alpha,7alpha-dihydroxy-5beta-cholest-24-enoyl-CoA [PMID 8387517, 8943006]; 3alpha,7alpha,12alpha-trihydroxy-5beta-cholest-24-en-26-oyl-CoA [PMID 8387517, 8943006, 10709654].
AKR1C4 controls production of 5beta-cholestane-3alpha,7alpha,12alpha-triol, 5beta-cholestane-3alpha,7alpha-diol [PMID 11158055, 12543708].
AKR1D1 controls production of 7alpha-hydroxycholest-4-en-3-one; 7alpha,12alpha-dihydroxy-5beta-cholestan-3-one [PMID 7508385, 12543708].
BAAT controls production of Coenzyme A, glycochenodeoxycholic acid, taurocholic acid; glycocholate, taurochenodeoxycholic acid [PMID 2037576, 8034703, 10884298, 11980911, 12543708, 12663868 and 1 more].
CH25H controls production of hydrogen acceptor; 25-hydroxycholesterol [PMID 9852097].
CYP27A1 controls production of 3alpha,7alpha,12alpha-trihydroxy-5beta-cholestan-26-al, 3alpha,7alpha-dihydroxy-5beta-cholestan-26-al, 3alpha,7alpha-dihydroxy-5beta-cholestan-26-oic acid [PMID 1708392, 9660774]; 5beta-cholestane-3alpha,7alpha,12alpha,26-tetrol, 5beta-cholestane-3alpha,7alpha,26-triol [PMID 1708392, 2019602, 9660774]; 3alpha,7alpha,12alpha-trihydroxy-5beta-cholestan-26-oic acid [PMID 1708392, 9210654, 9660774]; 3beta-hydroxycholest-5-en-26-oic acid [PMID 8078928, 9215552, 9660774, 14622972].
CYP39A1 controls production of 24R-cholest-5-en-3beta,7-alpha,24-triol.
CYP46A1 controls production of (24S)-24-hydroxycholesterol [PMID 10377398, 11969205, 14640697, 19286353].
CYP7A1 controls production of 7alpha-hydroxycholesterol [PMID 2384150, 12093894, 12543708, 21147774]; 7alpha,26-dihydroxycholesterol [PMID 9802883, 10588945].
CYP7B1 controls production of 7alpha,26-dihydroxycholesterol [PMID 9802883, 10588945]; 7alpha,25-dihydroxycholesterol [PMID 10588945]; (25R)-cholest-5-ene-3beta,26-diol, 3beta,7alpha-Dihydroxy-5-cholestenoate.
CYP8B1 controls production of 7alpha,12alpha-dihydroxycholest-4-en-3-one [PMID 1400444, 10051404].
HSD17B4 controls production of 3alpha,7alpha,12alpha-trihydroxy-24-oxo-5beta-cholestan-26-oyl-CoA, 3alpha,7alpha,24-trihydroxy-5beta-cholestan-26-oyl-CoA [PMID 8902629, 16766224]; 3alpha,7alpha,12alpha,24-tetrahydroxy-5beta-cholestan-26-oyl-CoA, chenodeoxycholoyl-CoA.
HSD3B7 controls production of 7 α,26-Dihydroxy-4-cholesten-3-one, 7alpha-hydroxy-3-oxo-4-cholestenoic acid; 7alpha-hydroxycholest-4-en-3-one [PMID 11067870, 12679481].
LIPA controls production of cholesterol, hexadecanoic acid.
SCP2 controls production of choloyl-CoA; propionyl-CoA [PMID 1703300, 8656081, 9245689, 10706581, 11734571, 12543708 and 1 more].
SLC27A5 controls production of 3alpha,7alpha,12alpha-trihydroxy-24-oxo-5beta-cholestan-26-oyl-CoA, ATP, Coenzyme A, chenodeoxycholic acid, cholic acid; 3alpha,7alpha-dihydroxy-5beta-cholestan-26-oyl-CoA [PMID 10479480, 10749848, 11980911].
Coenzyme A reacts with 3alpha,7alpha,12alpha-trihydroxy-24-oxo-5beta-cholestan-26-oyl-CoA, 3alpha,7alpha,12alpha-trihydroxy-5beta-cholestan-26-oic acid, 3alpha,7alpha-dihydroxy-5beta-cholestan-26-oic acid.
acceptor reacts with 3alpha,7alpha,12alpha-trihydroxy-24-oxo-5beta-cholestan-26-oyl-CoA.
glycine reacts with choloyl-CoA; chenodeoxycholoyl-CoA [PMID 6884990, 12810727].
choloyl-CoA reacts with diphosphate(4-), taurine.
taurine reacts with chenodeoxycholoyl-CoA [PMID 11980911].
cholesterol reacts with hydrogen donor.
cholic acid reacts with chenodeoxycholoyl-CoA.

Genes (16): ACOX2, AKR1C4, AKR1D1, BAAT, CH25H, CYP27A1, CYP39A1, CYP46A1, CYP7A1, CYP7B1, CYP8B1, HSD17B4, HSD3B7, LIPA, SCP2, SLC27A5
Small molecules (51): (24S)-24-hydroxycholesterol; (25R)-cholest-5-ene-3beta,26-diol; 24R-cholest-5-en-3beta,7-alpha,24-triol; 25-hydroxycholesterol; 3alpha,7alpha,12alpha,24-tetrahydroxy-5beta-cholestan-26-oyl-CoA; 3alpha,7alpha,12alpha-trihydroxy-24-oxo-5beta-cholestan-26-oyl-CoA; 3alpha,7alpha,12alpha-trihydroxy-5beta-cholest-24-en-26-oyl-CoA; 3alpha,7alpha,12alpha-trihydroxy-5beta-cholestan-26-al; 3alpha,7alpha,12alpha-trihydroxy-5beta-cholestan-26-oic acid; 3alpha,7alpha,24-trihydroxy-5beta-cholestan-26-oyl-CoA; 3alpha,7alpha-dihydroxy-5beta-cholest-24-enoyl-CoA; 3alpha,7alpha-dihydroxy-5beta-cholestan-26-al; 3alpha,7alpha-dihydroxy-5beta-cholestan-26-oic acid; 3alpha,7alpha-dihydroxy-5beta-cholestan-26-oyl-CoA; 3beta,7alpha-Dihydroxy-5-cholestenoate; 3beta-hydroxycholest-5-en-26-oic acid; 5beta-cholestane-3alpha,7alpha,12alpha,26-tetrol; 5beta-cholestane-3alpha,7alpha,12alpha-triol; 5beta-cholestane-3alpha,7alpha,26-triol; 5beta-cholestane-3alpha,7alpha-diol; 5beta-cyprinol sulfate; 7 α,26-Dihydroxy-4-cholesten-3-one; 7alpha,12alpha-dihydroxy-5beta-cholestan-3-one; 7alpha,12alpha-dihydroxycholest-4-en-3-one; 7alpha,25-dihydroxycholesterol; 7alpha,26-dihydroxycholesterol; 7alpha-hydroxy-3-oxo-4-cholestenoic acid; 7alpha-hydroxy-5beta-cholestan-3-one; 7alpha-hydroxycholest-4-en-3-one; 7alpha-hydroxycholesterol; ATP; CE(22:2(13Z,16Z)); Coenzyme A; acceptor; chenodeoxycholic acid; chenodeoxycholoyl-CoA; cholesterol; cholic acid; choloyl-CoA; diphosphate(4-); electron donor; glycine; glycochenodeoxycholic acid; glycocholate; hexadecanoic acid; hydrogen acceptor; hydrogen donor; propionyl-CoA; taurine; taurochenodeoxycholic acid; taurocholic acid

Pathway: Zellweger Syndrome